anisodamine
Danio rerio, Comparative Toxicogenomics Database, MeSH C003922

Anisodamine results in increased expression of mRNA:
- ddb1, dicer1, mab21l1 (PMID 34967033)

Anisodamine results in decreased expression of mRNA:
- col1a2, mab21l2 (PMID 34967033)

Effects on cell and tissue processes:
- anisodamine affects embryonic cranial skeleton morphogenesis, in Bone and Bones (PMID 34967033)
- anisodamine affects eye development, in Eye (PMID 34967033)
- anisodamine affects pigment accumulation in tissues, in Embryo, Nonmammalian (PMID 34967033)
- [anisodamine results in increased expression of DICER1 mRNA] which affects pigment accumulation in tissues, in Embryo, Nonmammalian (PMID 34967033)
- anisodamine affects regulation of bone development, in Bone and Bones (PMID 34967033)
